MNXR109620: R05478

Reaction: 2,2-bis(4-chlorophenyl)ethanol = unsym-Bis(4'-chlorophenyl)ethylene + H2O
Mass and charge balanced.
Compounds:
- 2,2-bis(4-chlorophenyl)ethanol (MNXM4955; chebi:28410), C14H12Cl2O, charge 0, SMILES OCC(C1=CC=C(Cl)C=C1)C1=CC=C(Cl)C=C1
- unsym-Bis(4'-chlorophenyl)ethylene (MNXM7876; keggC:C06642), C14H10Cl2, charge 0, SMILES C=C(C1=CC=C(Cl)C=C1)C1=CC=C(Cl)C=C1
- H2O (WATER; mnx:WATER), H2O, charge 0, SMILES [H]O[H]

The same reaction in each source database:
- KEGG R05478: 2,2-Bis(4'-chlorophenyl)ethanol <=> unsym-Bis(4'-chlorophenyl)ethylene + H2O
- ModelSEED rxn03775 (R05478): DDOH = H2O + DDNU
